MNXR101899: NAD-linked hydrogenase

Reaction: NADH + H(+) = H2 + NAD(+)
Mass and charge balanced.
Compounds:
- NADH (MNXM10; chebi:57945), C21H27N7O14P2, charge -2, SMILES NC(=O)C1=CN([C@@H]2O[C@H](COP(=O)([O-])OP(=O)([O-])OC[C@H]3O[C@@H](N4C=NC5=C4N=CN=C5N)[C@H](O)[C@@H]3O)[C@@H](O)[C@H]2O)C=CC1
- H(+) (MNXM1; mnx:PROTON), H, charge 1, SMILES [H+]
- H2 (MNXM1108018; chebi:18276), H2, charge 0, SMILES [H][H]
- NAD(+) (MNXM8; chebi:57540), C21H26N7O14P2, charge -1, SMILES NC(=O)C1=CC=C[N+]([C@@H]2O[C@H](COP(=O)([O-])OP(=O)([O-])OC[C@H]3O[C@@H](N4C=NC5=C4N=CN=C5N)[C@H](O)[C@@H]3O)[C@@H](O)[C@H]2O)=C1
EC numbers: 1.12.1.2 (hydrogen dehydrogenase); 1.12.1.5 (hydrogen dehydrogenase [NAD(P)(+)])

The same reaction in each source database:
- BiGG NAD_H2 (NAD-linked hydrogenase): Hydrogen + Nicotinamide adenine dinucleotide = H+ + Nicotinamide adenine dinucleotide - reduced
- KEGG R00700 (hydrogen:NAD+ oxidoreductase): Hydrogen + NAD+ <=> NADH + H+
- MetaCyc HYDROGEN-DEHYDROGENASE-RXN: NAD+ + H2 <=> NADH + H+
- Rhea 24636: H2 + NAD(+) = NADH + H(+)
- ModelSEED rxn05887 (Hydrogen:NAD+ oxidoreductase; H2:NAD+ oxidoreductase; NAD-linked hydrogenase; R00700; bidirectional hydrogenase; hydrogen dehydrogenase; hydrogen:NAD+ oxidoreductase; hydrogenase): NAD + H2 = NADH + H+
- VMH HYD5x: Nicotinamide adenine dinucleotide + Hydrogen => h + Nicotinamide adenine dinucleotide - reduced
